Curated chemical-gene interactions, Comparative Toxicogenomics Database
Organism: Sus scrofa

The compound results in decreased activity of protein:
- TPO (PMID 25953703)

Compound: 5-chloro-2-mercaptobenzothiazole (MeSH C539674)
